11beta-hydroxy-5alpha-androstanedione (cpd46429) in ModelSEED biochemistry

formula C19H28O3, charge 0, mass 304.428; SMILES C[C@]12CCC(=O)C[C@@H]1CC[C@@H]1[C@@H]2[C@@H](O)C[C@]2(C)C(=O)CC[C@@H]12; InChIKey FZEAQJIXYCPBLD-NYNCOMEHSA-N

Synonyms: 11OH-5alpha-dione; 11OHDHA4

MetaCyc CPD-23986

Formed in:
- NAD + 11beta-hydroxydihydrotestosterone <=> NADH + H+ + 11beta-hydroxy-5alpha-androstanedione (rxn58525)
Consumed in:
- NADP + 11beta-hydroxy-5alpha-androstanedione <=> NADPH + H+ + 4-Androsten-11beta-ol-3,17-dione (rxn58540)
- NADP + 11beta-hydroxy-5alpha-androstanedione <=> NADPH + H+ + 5alpha-Androstane-3,11,17-trione (rxn59751)